Cadherin-17 (gene CDH17, UniProt Q12864, HMDBP07509, locus 8q22.1); also called Intestinal peptide-associated transporter HPT-1, LI-cadherin, Liver-intestine cadherin

Organism: Homo sapiens
Location: Cell membrane; Single-pass type I membrane protein (Potential)
General function: Involved in calcium ion binding
Specific function: Cadherins are calcium dependent cell adhesion proteins. They preferentially interact with themselves in a homophilic manner in connecting cells; cadherins may thus contribute to the sorting of heterogeneous cell types. LI-cadherin may have a role in the morphological organization of liver and intestine. Involved in intestinal peptide transport
Domains: Cadherin (PF00028)

Associated metabolites:
Calcium

Gene Ontology:
Component: cell part; membrane; plasma membrane
Function: ion binding; cation binding; metal ion binding; binding; calcium ion binding
Process: cellular process; cell adhesion; cell-cell adhesion; homophilic cell adhesion

References:
PMID 15489334, PMID 15302935, PMID 16421571, PMID 8153632